flutriafol
Homo sapiens, Comparative Toxicogenomics Database, MeSH C543009

Flutriafol results in increased expression of mRNA:
- CYP1A2, CYP2C19, CYP2C9, CYP2E1, CYP3A4, CYP51A1, GSTO2, GSTP1, NQO1, NQO2 (PMID 34200939)

Flutriafol results in increased localization of protein:
- NFE2L2 (PMID 34200939)

Interactions in context:
- Acetylcysteine inhibits the reaction [flutriafol results in increased expression of CYP1A2 mRNA] (PMID 34200939)
- Acetylcysteine inhibits the reaction [flutriafol results in increased expression of CYP2C19 mRNA] (PMID 34200939)
- Acetylcysteine inhibits the reaction [flutriafol results in increased expression of CYP2C9 mRNA] (PMID 34200939)
- Acetylcysteine inhibits the reaction [flutriafol results in increased expression of CYP2E1 mRNA] (PMID 34200939)
- Acetylcysteine inhibits the reaction [flutriafol results in increased expression of CYP3A4 mRNA] (PMID 34200939)
- Acetylcysteine inhibits the reaction [flutriafol results in increased expression of CYP51A1 mRNA] (PMID 34200939)
- Acetylcysteine inhibits the reaction [flutriafol results in increased expression of GSTO2 mRNA] (PMID 34200939)
- Acetylcysteine inhibits the reaction [flutriafol results in increased expression of GSTP1 mRNA] (PMID 34200939)
- Acetylcysteine inhibits the reaction [flutriafol results in increased localization of NFE2L2 protein] (PMID 34200939)
- Acetylcysteine inhibits the reaction [flutriafol results in increased expression of NQO1 mRNA] (PMID 34200939)
- Acetylcysteine inhibits the reaction [flutriafol results in increased expression of NQO2 mRNA] (PMID 34200939)

Effects on cell and tissue processes:
- flutriafol results in increased lactate dehydrogenase activity, in Hep G2 Cells (PMID 34200939)
- Acetylcysteine inhibits the reaction [flutriafol results in increased negative regulation of mitochondrial membrane potential], in Hep G2 Cells (PMID 34200939)
- flutriafol results in increased negative regulation of mitochondrial membrane potential, in Hep G2 Cells (PMID 34200939)
- Acetylcysteine inhibits the reaction [flutriafol results in increased positive regulation of apoptotic process], in Hep G2 Cells (PMID 34200939)
- flutriafol results in increased positive regulation of apoptotic process, in Hep G2 Cells (PMID 34200939)
- Acetylcysteine inhibits the reaction [flutriafol results in increased positive regulation of reactive oxygen species biosynthetic process], in Hep G2 Cells (PMID 34200939)
- flutriafol results in increased positive regulation of reactive oxygen species biosynthetic process, in Hep G2 Cells (PMID 34200939)
